A compound

Properties:
- Formula: C2H7N3O
- Exact mass: 89.0589
- Mol weight: 89.0965

Reactions:
- N-(Carboxyaminomethyl)urea <=> this compound + CO2 (R05171, EC 3.5.1.141, 3.5.3.21)
- this compound + H2O <=> N-(Hydroxymethyl)urea + Ammonia (R05172, EC 3.5.1.141, 3.5.3.21)

This compound is N-(Aminomethyl)urea.
KEGG compound C06383

Cross-references:
- PubChem: 8619
- ChEBI: 15609
- 3DMET: B00957
- NIKKAJI: J2.760.748I
